Atropine
Canis lupus familiaris, Comparative Toxicogenomics Database, MeSH D001285

Interactions in context:
- [Obidoxime Chloride co-treated with Atropine] inhibits the reaction [Sarin results in decreased activity of ACHE protein] (PMID 16915560)
- [Obidoxime Chloride co-treated with Atropine] inhibits the reaction [Soman results in decreased activity of ACHE protein] (PMID 16915560)
- [Obidoxime Chloride co-treated with Atropine] inhibits the reaction [VX-agent results in decreased activity of ACHE protein] (PMID 16915560)
- Atropine inhibits the reaction [SCT protein results in increased abundance of Bicarbonates] (PMID 3562434)

Effects on cell and tissue processes:
- Atropine inhibits the reaction [Acepromazine inhibits the reaction [Phenylephrine results in increased regulation of blood pressure]], in Blood Vessels (PMID 6307097)
- Atropine inhibits the reaction [Acetylcholine results in decreased regulation of blood pressure], in Cardiovascular System (PMID 3800058)
- Atropine promotes the reaction [Cocaine results in increased regulation of blood pressure], in Cardiovascular System (PMID 2913288)
- Atropine promotes the reaction [[Xylazine co-treated with Ketamine] results in decreased regulation of blood pressure], in Heart Ventricles (PMID 3421774)
- Atropine promotes the reaction [[Xylazine co-treated with Ketamine] results in decreased regulation of blood pressure], in Aorta (PMID 3421774)
- Atropine promotes the reaction [Yohimbine promotes the reaction [Cocaine results in increased regulation of blood pressure]], in Cardiovascular System (PMID 2913288)
- Atropine results in decreased regulation of blood pressure, in Blood Vessels (PMID 6510843)
- Yohimbine promotes the reaction [Atropine promotes the reaction [Cocaine results in increased regulation of blood pressure]], in Cardiovascular System (PMID 2913288)
- [Atropine co-treated with Propranolol] inhibits the reaction [Diltiazem results in increased regulation of heart rate], in Heart (PMID 6831652)
- [Atropine co-treated with Propranolol] inhibits the reaction [Nifedipine results in increased regulation of heart rate], in Heart (PMID 6831652)
- [Atropine co-treated with Propranolol] inhibits the reaction [Verapamil results in increased regulation of heart rate], in Heart (PMID 6831652)
- Atropine inhibits the reaction [Acetylcholine affects regulation of heart rate], in Heart (PMID 3800058)
- Atropine inhibits the reaction [Clonidine results in decreased regulation of heart rate], in Cardiovascular System (PMID 6596860)
- Atropine inhibits the reaction [Medetomidine results in decreased regulation of heart rate], in Cardiovascular System (PMID 1684074)
- Atropine promotes the reaction [Propranolol inhibits the reaction [Ketamine results in increased regulation of heart rate]], in Heart (PMID 1151766)
- Atropine promotes the reaction [[Xylazine co-treated with Ketamine] results in increased regulation of heart rate], in Heart (PMID 3421774)
- Atropine results in decreased regulation of heart rate, in Heart (PMID 6510843)
- Atropine results in increased regulation of heart rate, in Heart (PMID 6696128, 7653627)
- [Cocaine co-treated with Yohimbine co-treated with Atropine] results in increased regulation of heart rate, in Cardiovascular System (PMID 2913288)
- Propranolol promotes the reaction [Atropine results in increased regulation of heart rate], in Heart (PMID 6696128)
- Atropine affects regulation of membrane potential, in Trachea (PMID 6275074)
- Atropine results in increased vasodilation, in Femoral Artery (PMID 6510843)
- Atropine results in increased vasodilation, in Renal Artery (PMID 6510843)
